Automatic matches of the figure's words to Homo sapiens gene names (unchecked): TP53, NFKB2, BDNF, REL, NFKB1, RELB, BAX, RELA, AIF1

Caption: Mechanisms underlying the neuroprotective effects of calorie restriction. Neuronal injury, either acute (for example following ischemia) or chronic (such as amyloid toxicity) impairs mitochondrial function, resulting in increased formation of reactive oxygen species (ROS) and decreased ATP synthesis, and activates apoptotic pathways. Calorie restriction abrogates mitochondrial impairment, inhibits apoptotic pathway (mainly by activating Sirt1) and increases neurotrophic activity, thereby increasing neuronal resistance to injury.
Paper: THE NEUROPROTECTIVE PROPERTIES OF CALORIE RESTRICTION, THE KETOGENIC DIET, AND KETONE BODIES. Marwan A. Maalouf, et al. Brain Res Rev. ;59(2):293-315. PMC2649682, F1
Pathway figure: Mechanisms underlying the neuroprotective effects of calorie restriction
